L-arginine biosynthesis in Burkholderia thailandensis (strain ATCC 700388 / DSM 13276 / CCUG 48851 / CIP 106301 / E264)

Class: Amino-acid biosynthesis

Sub-pathway: L-arginine from L-ornithine and carbamoyl phosphate
Step 2 of 3: Argininosuccinate synthase, gene argG (BTH_I0279), UniProt Q2T1W2, EC 6.3.4.5
  L-citrulline + L-aspartate + ATP = 2-(N(omega)-L-arginino)succinate + AMP + diphosphate + H(+) [RHEA:10932]
  Location: Cytoplasm
  Evidence for the pathway: by sequence model
Step 3 of 3: Argininosuccinate lyase, gene argH (BTH_I0864), UniProt Q2T079, EC 4.3.2.1
  2-(N(omega)-L-arginino)succinate = fumarate + L-arginine [RHEA:24020]
  Location: Cytoplasm
  Evidence for the pathway: by sequence model

Sub-pathway: N(2)-acetyl-L-ornithine from L-glutamate
Step 2 of 4: Acetylglutamate kinase, gene argB (BTH_I0160), UniProt Q2T281, EC 2.7.2.8
  N-acetyl-L-glutamate + ATP = N-acetyl-L-glutamyl 5-phosphate + ADP [RHEA:14629]
  Location: Cytoplasm
  Evidence for the pathway: by sequence model
